16-hydroxy-3,7,11,15-tetramethylhexadecanoate (cpd35279) in ModelSEED biochemistry

formula C20H39O3, charge -1, mass 327.526; SMILES CC(CO)CCCC(C)CCCC(C)CCCC(C)CC(=O)[O-]; InChIKey CBZPGRKSSXCZLI-UHFFFAOYSA-M

Synonyms: 16-hydroxy-3,7,11,15-tetramethylpalmitate; 16-hydroxy-phytanic acid; 16-hydroxyphytanate; omega-hydroxy-3,7,11,15-tetramethyl-hexadecanoate

MetaCyc CPD-18172; ChEBI 83916

Formed in:
- O2 + 2 H+ + Phytanate + 2 Reduced-ferredoxins <=> H2O + 2 Oxidized-ferredoxins + 16-hydroxy-3,7,11,15-tetramethylhexadecanoate (rxn42415)
- NADPH + O2 + H+ + Phytanate => H2O + NADP + 16-hydroxy-3,7,11,15-tetramethylhexadecanoate (rxn51827)